RPL22: innate immunity interactions
Curated in InnateDB. Organism: Homo sapiens.

EED physically associates with RPL22 (physical association). anti bait coimmunoprecipitation, epithelial cell, prostate gland, PMID 24457600
RNF2 (RING1B) physically associates with RPL22 (physical association). coimmunoprecipitation, epithelial cell, prostate gland, PMID 24457600